RPB7 (SGD:S000002812)
GO-CAM causal activity model. Organism: Saccharomyces cerevisiae S288C.

Annotated activities:
- RPB7 acts in transcription by RNA polymerase II [genetic interaction: PMID 10082533]
- RPB7 acts in positive regulation of translational initiation [mutant phenotype: PMID 21074047]
- RPB7 acts in positive regulation of nuclear-transcribed mRNA poly(A) tail shortening [mutant phenotype: PMID 17875743]
- RPB7 acts in transcription initiation at RNA polymerase II promoter [direct assay: PMID 11087726]
- RPB7 acts in nuclear-transcribed mRNA catabolic process [genetic interaction: PMID 17875743]
- RPB7 has single-stranded DNA binding [mutant phenotype: PMID 11087726]
- RPB7 has single-stranded RNA binding [direct assay: PMID 11087726]
- RPB7 has translation initiation factor binding; input NIP1 [physical interaction: PMID 21074047]
Other statements:
- RPB7 (contributes to RNA-directed RNA polymerase activity) [direct assay: PMID 18004386]
- RPB7 (located in P-body) [direct assay: PMID 17875743]
- RPB7 (located in cytoplasm) [direct assay: PMID 17056745]
- RPB7 (located in nucleus) [direct assay: PMID 17056745]
- RPB7 (part of RNA polymerase II, core complex) [direct assay: PMID 2186966]